CDC25A: pathway-derived functional interactions
Reactome functional interaction network. Organism: Homo sapiens.

CDC25A acts on [activation] CDK4.
CDC25A acts on [catalysis] CCNA2, CCNB1, CCNE1, CCNE2, CDK1, CDK2.
CDC25A inhibits (-) [inhibition] CD2, EPO, JAK2, PIK3CA, PIK3R1.
CDC25A inhibits (-) and is acted on by [activation, inhibition] CD28, EPOR, FCGR3A.
CDC25A is acted on by [activation, catalysis] CHEK1, CHEK2.
CDC25A is acted on by [catalysis] ADRM1, CDK5, CDK5R1, PSMA1, PSMA2, PSMA3, PSMA4, PSMA5, PSMA6, PSMA7, PSMB1, PSMB2, PSMB3, PSMB4, PSMB5, PSMB6, PSMB7, PSMC1, PSMC2, PSMC3, PSMC4, PSMC5, PSMC6, PSMD1, PSMD11, PSMD12, PSMD13, PSMD14, PSMD2, PSMD3, PSMD6, PSMD7, PSMD8, SEM1.
CDC25A is functionally linked, without direction, to [same complex, shared input] RPS27A, UBA52, UBB, UBC.
CDC25A is functionally linked, without direction, to [same complex] USP17L2.
CDC25A is functionally linked, without direction, to [shared input] GRB2.